Daxx: innate immunity interactions
Curated in InnateDB. Organism: Mus musculus.

- Daxx interacts with Hdac1 (physical association). anti bait coimmunoprecipitation, peritoneal macrophage, PMID 24550390; coimmunoprecipitation, peritoneal macrophage, PMID 24550390; anti tag coimmunoprecipitation, epithelial cell, embryonic kidney cell line, PMID 24550390
- Daxx interacts with Il6 (physical association; Il6 dna). chromatin immunoprecipitation assay, peritoneal macrophage, PMID 24550390
- Daxx interacts with Il6 (transcriptional regulation; Il6 dna). chromatin immunoprecipitation assay, peritoneal macrophage, PMID 24550390
- Daxx interacts with Kif5b (physical association). coimmunoprecipitation, fibroblast, embryonic fibroblast cell line, PMID 18932217; affinity chromatography technology, PMID 18932217
- Daxx interacts with Slc2a4 (physical association). coimmunoprecipitation, fibroblast, embryonic fibroblast cell line, PMID 18932217; affinity chromatography technology, PMID 18932217
- KIF5B interacts with Daxx (physical association). affinity chromatography technology, fibroblast, embryonic fibroblast cell line, PMID 18932217
- Mapk8 interacts with Daxx (physical association). coimmunoprecipitation, fibroblast, embryonic fibroblast cell line, PMID 18932217; affinity chromatography technology, PMID 18932217